RHEA:32863: a 1-acyl-sn-glycerol + a 1,2-diacyl-sn-glycero-3-phosphoethanolamine = a 1-acyl-sn-glycero-3-phosphoethanolamine + a 1,2-diacyl-sn-glycerol

Left side:
- a 1-acyl-sn-glycerol [1-acyl-sn-glycerol]: CHEBI:64683; formula C4H7O4R, charge 0; SMILES *C(=O)OC[C@@H](O)CO
- a 1,2-diacyl-sn-glycero-3-phosphoethanolamine [1,2-diacyl-sn-glycero-3-phosphoethanolamine zwitterion]: CHEBI:64612; formula C7H12NO8PR2, charge 0; SMILES [1*]C(=O)OC[C@H](COP(=O)([O-])OCC[NH3+])OC([2*])=O
Right side:
- a 1-acyl-sn-glycero-3-phosphoethanolamine [1-acyl-sn-glycero-3-phosphoethanolamine zwitterion]: CHEBI:64381; formula C6H13NO7PR, charge 0; SMILES [1*]C(=O)OC[C@@H](O)COP(=O)([O-])OCC[NH3+]
- a 1,2-diacyl-sn-glycerol [1,2-diacyl-sn-glycerol]: CHEBI:17815; formula C5H6O5R2, charge 0; SMILES [1*]C(=O)OC[C@H](CO)OC([2*])=O
Reaction SMILES (left to right): *C(=O)OC[C@@H](O)CO.[1*]C(=O)OC[C@H](COP(=O)([O-])OCC[NH3+])OC([2*])=O>>[1*]C(=O)OC[C@@H](O)COP(=O)([O-])OCC[NH3+].[1*]C(=O)OC[C@H](CO)OC([2*])=O
Status: approved, chemically balanced.

Literature: PMID:18037386
